Relations of Homo sapiens PEX2 in Comparative Toxicogenomics Database, through Pathway Commons
This database curates links between chemicals and genes. Its gene-to-gene pairs are inferred by rule, often only because both genes are linked to the same chemical, so the cited papers may not show a direct effect.

PEX2 has its expression controlled by NOG [PMID 27188386].
PEX2 is affected by (-)-epigallocatechin 3-gallate [PMID 22079256]; 17beta-estradiol [PMID 23019147]; butanal [PMID 30002397]; chromium(6+) [PMID 30690063]; dicrotophos [PMID 28302478]; dorsomorphin [PMID 27188386]; doxorubicin [PMID 29803840]; formaldehyde [PMID 23649840]; heptanal [PMID 30002397]; hexanal [PMID 30002397]; lead(0) [PMID 19921347]; mercury dibromide [PMID 27188386]; methylmercury compound [PMID 22129749]; nonanal [PMID 30002397]; octanal [PMID 30002397]; paracetamol [PMID 26690555, 33387578]; pentanal [PMID 26079696, 30002397]; phenylmercury acetate [PMID 26272509, 27188386]; potassium chromate [PMID 22079256, 22714537]; propanal [PMID 30002397]; quercetin [PMID 21632981]; sodium arsenite [PMID 12679051]; trichostatin A [PMID 26272509, 27188386]; valproic acid [PMID 23179753, 26272509, 27188386, 29154799]; vorinostat [PMID 27188386].